# UBP15

Organism: Saccharomyces cerevisiae S288C
Source: Gene Ontology annotations (SGD)

Targets (2):
- PEX5 (S000002652), Pex5p: target of cysteine-type deubiquitinase activity, direct assay, PMID 21665945
- CLB5 (S000006324), B-type cyclin CLB5: target of cysteine-type deubiquitinase activity, direct assay, PMID 25877870

Regulator gene: S000004920, ubiquitin-specific protease UBP15
